Reaction: Acyl-CoA + Sphingosine <-> Coenzyme A + N-Acylsphingosine (SABIO-RK)
Pathways: Metabolic pathways; Sphingolipid metabolism
KEGG Reaction: R01496